MNXR151049: (S)-scoulerine,[reduced NADPH---hemoprotein reductase]:oxygen oxidoreductase [(S)-nandinine-forming]

Reaction: (S)-scoulerine + [Reduced NADPH---hemoprotein reductase] + O2 = (S)-nandinine + [Oxidized NADPH---hemoprotein reductase] + 2 H2O
Not balanced or not checked.
EC numbers: 1.14.19.73 ((S)-nandinine synthase)

The same reaction in each source database:
- KEGG R11405 ((S)-scoulerine,[reduced NADPH---hemoprotein reductase]:oxygen oxidoreductase [(S)-nandinine-forming]): (S)-Scoulerine + [Reduced NADPH---hemoprotein reductase] + Oxygen <=> (S)-Nandinine + [Oxidized NADPH---hemoprotein reductase] + 2 H2O
